11 reactions in ModelSEED biochemistry, ordered through shared intermediates.

1. UDPglucuronate + beta-D-glucosyl-(C55 omega-saturated dolichyl phosphate) <=> UDP + H+ + beta-D-GlcA-(1->4)-beta-D-Glc-DolP
  unnamed reaction, rxn41083; EC 2.4.1.356; dG'0 -0.9 +/- 0.6 kcal/mol (eQuilibrator)
2. UDPglucuronate + beta-D-GlcA-(1->4)-beta-D-Glc-DolP <=> UDP + H+ + beta-D-GlcA-(1->4)-beta-D-GlcA-(1->4)-beta-D-Glc-DolP
  unnamed reaction, rxn41290; dG'0 -1.3 +/- 0.6 kcal/mol (eQuilibrator)
3. beta-D-GlcA-(1->4)-beta-D-GlcA-(1->4)-beta-D-Glc-DolP <=> alpha-D-GalA-(1->4)-beta-D-GlcA-(1->4)-beta-D-Glc-DolP
  unnamed reaction, rxn43032; dG'0 0.0 +/- 0.0 kcal/mol (eQuilibrator)
4. UDPglucuronate + alpha-D-GalA-(1->4)-beta-D-GlcA-(1->4)-beta-D-Glc-DolP <=> UDP + H+ + beta-D-GlcA-(1->4)-alpha-D-GalA-(1->4)-beta-D-GlcA-(1->4)-beta-D-Glc-DolP
  unnamed reaction, rxn46620; dG'0 -1.7 +/- 0.6 kcal/mol (eQuilibrator)
5. S-Adenosyl-L-methionine + beta-D-GlcA-(1->4)-alpha-D-GalA-(1->4)-beta-D-GlcA-(1->4)-beta-D-Glc-DolP <=> S-Adenosyl-homocysteine + H+ + methyl-O-4-beta-D-GlcA-(1->4)-alpha-D-GalA-(1->4)-beta-D-GlcA-(1->4)-beta-D-Glc-DolP
  unnamed reaction, rxn46368
6. methyl-O-4-beta-D-GlcA-(1->4)-alpha-D-GalA-(1->4)-beta-D-GlcA-(1->4)-beta-D-Glc-DolP [inside] <=> methyl-O-4-beta-D-GlcA-(1->4)-alpha-D-GalA-(1->4)-beta-D-GlcA-(1->4)-beta-D-Glc-DolP [outside]
  unnamed reaction, rxn41455
7. Protein-L-Asparagine + methyl-O-4-beta-D-GlcA-(1->4)-alpha-D-GalA-(1->4)-beta-D-GlcA-(1->4)-beta-D-Glc-DolP <=> H+ + omega-saturated C55 dolichol phosphate + N-tetrasaccharide-protein-H-volcanii
  unnamed reaction, rxn44564
8. GDP-mannose + omega-saturated C55 dolichol phosphate <=> GDP + beta-D-mannosyl-(C55 omega-saturated dolichyl phosphate)
  unnamed reaction, rxn43915; EC 2.4.1.83
9. beta-D-mannosyl-(C55 omega-saturated dolichyl phosphate) + N-tetrasaccharide-protein-H-volcanii <=> H+ + omega-saturated C55 dolichol phosphate + N-pentasaccharide-protein-H-volcanii
  unnamed reaction, rxn45814
10. UDP-glucose + omega-saturated C55 dolichol phosphate <=> UDP + beta-D-glucosyl-(C55 omega-saturated dolichyl phosphate)
  unnamed reaction, rxn48400
11. beta-D-mannosyl-(C55 omega-saturated dolichyl phosphate) [inside] <=> beta-D-mannosyl-(C55 omega-saturated dolichyl phosphate) [outside]
  unnamed reaction, rxn47349

The MetaCyc pathway above is protein N-glycosylation (Haloferax volcanii).
Classes: Protein Glycosylation; Protein Modification; Glycan Biosynthesis; Macromolecule Modification; Glycan Pathways; Carbohydrate Biosynthesis